# Pro-MCH (gene PMCH, UniProt P14200, HMDBP14614)

Organism: Rattus norvegicus
Specific function: MCH inhibits ACTH secretion at the end of the light on period which corresponds to the peak of the circadian rhythm in ACTH. Inhibits also stress induced ACTH release during the light off period of the cycle. Involved as a neurotransmitter or neuromodulator in a broad array of neuronal functions. Stimulates sexual behavior when injected into the ventromedial nucleus, this effect is antagonized by NEI. In the medial preoptic area, stimulates anxiety and sexual behavior. Antagonizes inhibitory effect of melanotropin alpha on exploration behavior.NEI can influence differentiation of neuronal processes in brain neurons. Affects the content of neurofilament protein in neuritogenesis (in vitro). May also be a neuromodulatory factor. In behavioral tests, it stimulates exploration and anxiety when injected into the ventromedial nucleus. Also stimulates grooming, locomotion and rearing. May antagonize the inhibitory effect of mch on ACTH release. Reduces dopamine and dopac release in the ventromedial nucleus.
Domains: Pro-MCH (PF05824)

## Pathways
Neuroactive ligand-receptor interaction (map04080)

## Gene Ontology
Biological process: lactation; drinking behavior; neuropeptide signaling pathway; feeding behavior; negative regulation of synaptic transmission, dopaminergic; regulation of heart rate; negative regulation of blood pressure; elevation of cytosolic calcium ion concentration; learning or memory; synaptic transmission; glucose homeostasis; positive regulation of circadian sleep/wake cycle, REM sleep; regulation of neuronal synaptic plasticity; response to cold
Cellular component: synapse; extracellular space; nucleus
Molecular function: melanin-concentrating hormone activity; type 1 melanin-concentrating hormone receptor binding

## References
PMID 2477226, PMID 2261081, PMID 2759038, PMID 7783849, PMID 8593803, PMID 7617126, PMID 1327720, PMID 10037747, PMID 7647772, PMID 9700748, PMID 9809645